Target: MAP4K3
Organism: Homo sapiens
Identifier: Q8IVH8
Protein name: Mitogen-activated protein kinase kinase kinase kinase 3

Regulation collected from pathway and interaction resources:
MAP3K3 (Mitogen-activated protein kinase kinase kinase 3) activates MAP4K3 [CA1, Cui2007, Wang; PMID 9162092]
MAP3K4 (Mitogen-activated protein kinase kinase kinase 4) activates MAP4K3 [CA1, Cui2007, Wang; PMID 9305639]
MAP4K3 (Mitogen-activated protein kinase kinase kinase kinase 3) activates MAP4K3 [SIGNOR, iPTMnet; PMID 20227368]
MKRN4P (Putative E3 ubiquitin-protein ligase makorin-4) inhibits MAP4K3 [SIGNOR; PMID 34610951]
TRAF2 (TNF receptor-associated factor 2) activates MAP4K3 [MPPI, Wang; PMID 10477597]
Signalling regulators without a cited paper, each activates MAP4K3: TNF, TNFRSF1A, TRADD [Wang]
AR (Androgen receptor) regulates transcription of MAP4K3 [HTRIdb; PMID 20610535]
FOXP3 (Forkhead box protein P3) regulates transcription of MAP4K3 [HTRIdb; PMID 20554955]
hsa-let-7c-5p targets the mRNA of MAP4K3 [miRTarBase; PMID 28099144]
Phosphorylation at Ser170 by MAP4K3 [PhosphoSite, SIGNOR; PMID 20227368]
Ubiquitination at Lys650 by MKRN4P [SIGNOR; PMID 34610951]
Binding partners, no direction known: COPS5 [SPIKE; PMID 20936779]; GRB2 [IntAct, Lit-BM-17, SPIKE; PMID 17474147, 20936779, 21706016]; ITSN2 [SPIKE; PMID 20936779]; NCK1 [DOMINO, SPIKE; PMID 17474147]; SH3RF1 [SPIKE; PMID 20936779]; SORBS1 [SPIKE; PMID 20936779]

Intercellular roles and location: intracellular, receptor
SignaLink pathways: Receptor tyrosine kinase